Organism: Homo sapiens

Regulation collected from pathway and interaction resources:
1. CTCF (Transcriptional repressor CTCF) induces transcription of [this gene product] [PAZAR, TRRUST, DoRothEA confidence A; PMID 18632798]
2. Binding partners, no direction known: NOL3 [HPRD, SPIKE; PMID 16189514]

Intercellular roles and location: intracellular

Target: ETNK2
Identifier: Q9NVF9
Protein name: Ethanolamine kinase 2